An enzyme

[Reaction]
- cholesterol + 6 reduced adrenodoxin + 3 O2 + 6 H+ = pregnenolone + 4-methylpentanal + 6 oxidized adrenodoxin + 4 H2O (overall reaction)
- (1a) cholesterol + 2 reduced adrenodoxin + O2 + 2 H+ = (22R)-22-hydroxycholesterol + 2 oxidized adrenodoxin + H2O
- (1b) (22R)-22-hydroxycholesterol + 2 reduced adrenodoxin + O2 + 2 H+ = (20R,22R)-20,22-dihydroxycholesterol + 2 oxidized adrenodoxin + H2O
- (1c) (20R,22R)-20,22-dihydroxy-cholesterol + 2 reduced adrenodoxin + O2 + 2 H+ = pregnenolone + 4-methylpentanal + 2 oxidized adrenodoxin + 2 H2O

[Reactions in KEGG]
- Cholesterol + Oxygen + 2 H+ + 2 Reduced adrenal ferredoxin <=> 20alpha-Hydroxycholesterol + H2O + 2 Oxidized adrenal ferredoxin (R01454)
- 17alpha,20alpha-Dihydroxycholesterol + 2 Oxygen + 4 H+ + 4 Reduced adrenal ferredoxin <=> 17alpha-Hydroxypregnenolone + 4-Methylpentanal + 3 H2O + 4 Oxidized adrenal ferredoxin (R04676)
- 20alpha-Hydroxycholesterol + Oxygen + 2 Reduced adrenal ferredoxin + 2 H+ <=> 20alpha,22beta-Dihydroxycholesterol + H2O + 2 Oxidized adrenal ferredoxin (R04854)
- Cholesterol + 3 Oxygen + 6 H+ + 6 Reduced adrenal ferredoxin <=> 4-Methylpentanal + Pregnenolone + 4 H2O + 6 Oxidized adrenal ferredoxin (R02724)
- Cholesterol + Oxygen + 2 Reduced adrenal ferredoxin + 2 H+ <=> 22(R)-Hydroxycholesterol + H2O + 2 Oxidized adrenal ferredoxin (R02723)
- 22(R)-Hydroxycholesterol + Oxygen + 2 Reduced adrenal ferredoxin + 2 H+ <=> 20alpha,22beta-Dihydroxycholesterol + H2O + 2 Oxidized adrenal ferredoxin (R04855)
- 20alpha,22beta-Dihydroxycholesterol + Oxygen + 2 Reduced adrenal ferredoxin + 2 H+ <=> 4-Methylpentanal + Pregnenolone + 2 H2O + 2 Oxidized adrenal ferredoxin (R03933)

[Substrates]
- cholesterol; reduced adrenodoxin; O2; H+; (22R)-22-hydroxycholesterol; (20R,22R)-20,22-dihydroxy-cholesterol

[Products]
- pregnenolone; 4-methylpentanal; oxidized adrenodoxin; H2O; (22R)-22-hydroxycholesterol; (20R,22R)-20,22-dihydroxycholesterol

[Pathways]
- Steroid hormone biosynthesis (map00140)
- Metabolic pathways (map01100)

This enzyme is cholesterol monooxygenase (side-chain-cleaving).
EC 1.14.15.6
Class: Oxidoreductases > Acting on paired donors, with incorporation or reduction of molecular oxygen > With reduced iron-sulfur protein as one donor, and incorporation of one atom of oxygen into the other donor
Systematic name: cholesterol,reduced-adrenodoxin:oxygen oxidoreductase (side-chain-cleaving)
Also called: cholesterol desmolase; cytochrome P-450scc; C27-side chain cleavage enzyme; cholesterol 20-22-desmolase; cholesterol C20-22 desmolase; cholesterol side-chain cleavage enzyme; cholesterol side-chain-cleaving enzyme; steroid 20-22 desmolase; steroid 20-22-lyase; CYP11A1 (gene name)

[Comment]
- A heme-thiolate protein (cytochrome P-450). The reaction proceeds in three stages, with two hydroxylations at C-22 and C-20 preceding scission of the side-chain between carbons 20 and 22. The initial source of the electrons is NADPH, which transfers the electrons to the adrenodoxin via EC 1.18.1.6, adrenodoxin-NADP+ reductase.

[Orthologs]
- cholesterol monooxygenase (side-chain-cleaving) (CYP11A, K00498): human CYP11A1

[History]
- EC 1.14.15.6 created 1983, modified 2013, modified 2014

[References]
- Burstein S et al. Mass spectrometric study of the enzymatic conversion of cholesterol to (22R)-22-hydroxycholesterol, (20R,22R)-20,22-dihydroxycholesterol, and pregnenolone, and of (22R)-22-hydroxycholesterol to the lgycol and pregnenolone in bovine adrenocortical preparations. Mode of oxygen incorporation. J Biol Chem 250:9028-37 (1975) PMID:1238395
- Hanukoglu I et al. Adrenal mitochondrial cytochrome P-450scc. Cholesterol and adrenodoxin interactions at equilibrium and during turnover. J Biol Chem 256:4321-8 (1981) PMID:7217084
- Hanukoglu I and Hanukoglu Z. Stoichiometry of mitochondrial cytochromes P-450, adrenodoxin and adrenodoxin reductase in adrenal cortex and corpus luteum. Implications for membrane organization and gene regulation. Eur J Biochem 157:27-31 (1986) PMID:3011431
- Strushkevich N et al. Structural basis for pregnenolone biosynthesis by the mitochondrial monooxygenase system. Proc Natl Acad Sci U S A 108:10139-43 (2011) PMID:21636783
- Mast N et al. Structural basis for three-step sequential catalysis by the cholesterol side chain cleavage enzyme CYP11A1. J Biol Chem 286:5607-13 (2011) PMID:21159775
